Ascorbate degradation
Source: PANTHER, through Pathway Commons. Organism: Homo sapiens.
The pairs below are inferred automatically from reactions and complexes. Any citations are for those, not for the pair itself.

Relations between its molecules:
- D-ribulose 5-phosphate is used to produce D-xylulose 5-phosphate.
- RPE controls production of D-ribulose 5-phosphate.

Genes (1): RPE
Small molecules (2): D-ribulose 5-phosphate; D-xylulose 5-phosphate